trans-4-hydroxy-L-proline degradation II (MetaCyc pathway; reactions matched in BKMS-react)

- 4-hydroxyproline epimerase (EC 5.1.1.8): trans-4-Hydroxy-L-proline = cis-4-hydroxy-D-proline
   note: natural substrates
   ids: KEGG R03296; MetaCyc 4-HYDROXYPROLINE-EPIMERASE-RXN; SABIO-RK 3114; BRENDA BR176
-  (EC 1.14.19): (4R)-4-hydroxy-D-proline + dioxygen + reduced two electron carrier = 1-pyrroline-4-hydroxy-2-carboxylate + H2O + oxidized electron carrier + H+
   note: natural substrates, generic
   ids: MetaCyc RXN-8003
- 1-pyrroline-4-hydroxy-2-carboxylate deaminase (EC 3.5.4.22): 1-pyrroline-4-hydroxy-2-carboxylate + H2O = 2,5-dioxopentanoate + NH3
   note: possibly two-step reaction (see R04446+R09253); natural substrates
   ids: KEGG R02280; MetaCyc 3.5.4.22-RXN; BRENDA BR26116
- succinate-semialdehyde dehydrogenase [NAD(P)+] (EC 1.2.1.16) [Saccharomyces cerevisiae S288C UGA2; Escherichia coli K-12 sad]; succinate-semialdehyde dehydrogenase (NAD+) (EC 1.2.1.24) [Homo sapiens ALDH2, ALDH5A1; Mus musculus Aldh2, Aldh5a1; Escherichia coli K-12 puuC; Arabidopsis thaliana ALDH5F1]; 2,5-dioxovalerate dehydrogenase (EC 1.2.1.26) [Bacillus subtilis subsp. subtilis str. 168 gucD]; aldehyde dehydrogenase (NAD+) (EC 1.2.1.3) [Homo sapiens ALDH1A1, ALDH1B1, ALDH3A2, ALDH3B2, ALDH7A1, ALDH9A1, ALDH2; Mus musculus Aldh1a1, Aldh1a7, Aldh1b1, Aldh3a2, Aldh3b2, Aldh3b3, Aldh7a1, Aldh9a1, Aldh2; Saccharomyces cerevisiae S288C ALD2, ALD3, HFD1; Arabidopsis thaliana ALDH22A1, ALDH2B4, ALDH2B7, ALDH2C4, ALDH3F1, ALDH3H1, ALDH3I1, ALDH7B4; Bacillus subtilis subsp. subtilis str. 168 ywdH, aldX, dhaS, aldY]: 2,5-dioxopentanoate + NADP+ + H2O = 2-oxoglutarate + NADPH + H+
   note: natural substrates
   ids: KEGG R00264; MetaCyc 25-DIOXOVALERATE-DEHYDROGENASE-RXN,RXN-8775; SABIO-RK 769; BRENDA BR29396
Gene names in square brackets are Swiss-Prot proteins with that EC number.